Impact of Environmental and Lifestyle Use of Chromium on Male Fertility: Focus on Antioxidant Activity and Oxidative Stress
Impact of Environmental and Lifestyle Use of Chromium on Male Fertility: Focus on Antioxidant Activity and Oxidative Stress. Sara C. Pereira, et al. Antioxidants (Basel). 2021 Sep;10(9):1365. PMC8468676, F1

Testicular tissue oxidant/antioxidant balance. In the testicular tissue, the main sources of reactive species are activated in testicular macrophages and defective germ cells. The hydroxyl radicals (OH) and the superoxide anion (O2−), along with the hydrogen peroxide (H2O2), are the ROS that more often target the male reproductive system. Sertoli cells and Leydig cells are equipped with a very efficient antioxidant system. The main antioxidant enzymes found in the male reproductive system are superoxide dismutase (SOD), catalase (CAT), and glutathione peroxidase (GPx), along with non-enzymatic antioxidants, such as glutathione (GSH). Testicular cells are very sensitive to OS. Thus, a prolonged OS situation affects the steroidogenesis capacity of Leydig cells through mitochondrial impairment. Developing germ cells are also susceptible to OS, which is thought to be part of the complex signaling pathway responsible for selective germ-cell death. In order to maintain the homeostasis of seminiferous tubules, the oxidant, and antioxidant species balance each other, maintaining an adequate environment for steroidogenesis and spermatogenesis to occur.
